# Dioscin
KEGG compound C08897
Also called: 3-O-[alpha-L-Rha-(1->4)-[alpha-L-Rha-(1->2)]-beta-D-Glc]diosgenin

[Properties]
* Formula: C45H72O16
* Exact mass: 868.4820
* Mol weight: 869.04

[Reactions]
* Dioscin + 3 H2O <=> D-Glucose + 2 L-Rhamnose + Diosgenin (R10581, EC 3.2.1.189)
* Dioscin + 2 H2O <=> 2 L-Rhamnose + Diosgenin 3-O-beta-D-glucopyranoside (R10582, EC 3.2.1.190)

[Classification]
* Lipids > ST  Sterol lipids > ST01 Sterols > ST0108 Spirostanols and derivatives
* Phytochemical compounds > Terpenoids > Steroids > Spirostan
* Glycosides > O-glycosides > Saponins > Steroid

[Cross-references]
* CAS: 19057-60-4
* PubChem: 11090
* LIPIDMAPS: LMST01080053
* KNApSAcK: C00003575
* NIKKAJI: J15.520I
